conserved hypothetical protein (PA2154); also called ybhN

Organism: Pseudomonas aeruginosa PAO1
Location: Cytoplasmic Membrane